Caption: Schematic illustrating the immune pathway of the contact sensitivity (CS) response with afferent and efferent nerves projecting to and from the brain. Central nervous system (CNS) regions found to be activated by the CS response and affected by capsaicin pre-treatment. Diagram (not to any scale) showing known and proposed connections involved in afferent (red lines) and efferent (blue lines) neural control of immunity. C-fibres (red) connected to dendritic cells in the skin (Hosoi et al.)5 and also with free endings, possibly carrying Toll-like receptors (TLRs), take information about antigen challenge to the hypothalamus where it is processed by specific nuclei. Motor pathways have been mapped by Denes et al.23 from the insular and pyriform cortex, through the paraventricular nucleus of the hypothalamus (PVN), medulla and onward to the spleen, lymph nodes and bone marrow. The control pathways to spleen and bone marrow are shown as dotted because these are not known to be activated in the CS response. Key: IC/PC, insular and pyriform cortex; CoA and CeA, cortical and central amygdala; MH, medial habenula; NTS, nucleus of the solitary tract; SG, sympathetic ganglia; DC, dendritic cell.
Paper: Central neural activation following contact sensitivity peripheral immune challenge: evidence of brain–immune regulation through C fibres. Jeffrey S Thinschmidt, et al. Immunology. 2015 Oct;146(2):206-216. PMC4582962, F6
Pathway figure: Schematic illustrating the immune pathway of the contact sensitivity (CS) response with afferent and efferent nerves projecting to and from the brain
